Curated chemical-gene interactions, Comparative Toxicogenomics Database
Organism: Rattus norvegicus

The compound results in decreased expression of protein:
- Drd2, Gdnf, Slc18a2, Slc6a3 (PMID 33359558)

Effects on cell and tissue processes:
- the compound results in decreased exploration behavior (PMID 33359558)
- the compound results in decreased fatty acid homeostasis, in Corpus Striatum (PMID 33359558)
- [the compound results in decreased fatty acid homeostasis] which results in decreased abundance of Docosahexaenoic Acids, in Corpus Striatum (PMID 33359558)
- [the compound results in decreased fatty acid homeostasis] which results in decreased abundance of Fatty Acids, Monounsaturated, in Corpus Striatum (PMID 33359558)
- [the compound results in decreased fatty acid homeostasis] which results in decreased abundance of Fatty Acids, Unsaturated, in Corpus Striatum (PMID 33359558)
- [the compound results in decreased fatty acid homeostasis] which results in decreased abundance of Palmitic Acid, in Corpus Striatum (PMID 33359558)
- [the compound results in decreased fatty acid homeostasis] which results in increased abundance of Fatty Acids, in Corpus Striatum (PMID 33359558)
- the compound results in decreased negative gravitaxis (PMID 33359558)

Compound: Fat Substitutes (MeSH D019358)
